EC 3.1.3.53: [myosin-light-chain] phosphatase

Other names: myosin light-chain kinase phosphatase; myosin phosphatase
Class: Hydrolases (EC 3.-.-.-) > Acting on ester bonds (EC 3.1.-.-) > Phosphoric monoester hydrolases (EC 3.1.3.-)
Reaction catalysed:
- O-phospho-L-seryl-[myosin light chain] + H2O = L-seryl-[myosin light chain] + phosphate
- O-phospho-L-threonyl-[myosin light chain] + H2O = L-threonyl-[myosin light chain] + phosphate
Rhea reactions: O-phospho-L-seryl-[myosin light chain] + H2O = L-seryl-[myosin light chain] + phosphate (RHEA:12849); O-phospho-L-threonyl-[myosin light chain] + H2O = L-threonyl-[myosin light chain] + phosphate (RHEA:53988)
Comments:
- Composed of three subunits.
- The holoenzyme dephosphorylates myosin light chains and EC 2.7.11.31, but not myosin; the catalytic subunit acts on all three substrates.
Cofactors recorded on its proteins: Mn(2+) (9)

Swiss-Prot proteins (9 in 9 organisms):
- Bos taurus (Bovine): PPP1CB (Q3SWW9)
- Canis lupus familiaris (Dog) (Canis familiaris): PPP1CB (Q8MJ47)
- Gallus gallus (Chicken): PPP1CB (P62207)
- Homo sapiens (Human): PPP1CB (P62140)
- Mus musculus (Mouse): Ppp1cb (P62141)
- Oryctolagus cuniculus (Rabbit): PPP1CB (P62143)
- Pongo abelii (Sumatran orangutan) (Pongo pygmaeus abelii): PPP1CB (Q5R740)
- Rattus norvegicus (Rat): Ppp1cb (P62142)
- Sus scrofa (Pig): PPP1CB (P61292)
